HNRNPH1: innate immunity interactions
Curated in InnateDB. Organism: Homo sapiens.

- ADRB2 interacts with HNRNPH1 (physical association). coimmunoprecipitation, epithelial cell, embryonic kidney cell line, PMID 23798571; affinity chromatography technology, PMID 23798571
- EED interacts with HNRNPH1 (physical association). anti bait coimmunoprecipitation, epithelial cell, prostate gland, PMID 24457600; affinity chromatography technology, PMID 24457600
- MYSM1 interacts with HNRNPH1 (physical association). pull down, epithelial cell, embryonic kidney cell line, PMID 17707232; anti tag coimmunoprecipitation, epithelial cell, embryonic kidney cell line, PMID 17707232; affinity chromatography technology, PMID 17707232